# Non-Small Cell Lung Carcinoma
Organism: Homo sapiens
Source: DisGeNet, disease

Members (125):
1. ABCB1, ADAMTS1, AKR1C1, AKT1, AKT2, ALK, APC, AREG, ATF3, AVEN, AXL, BAP1, BIRC5, BRAF, CARD18, CASP8, CAT, CD74, CD9, CDH13, CDKN2A, CERT1, CHFR, CHGA, CLPTM1L, CORO1C, CSF3, CST6, CXCL8, CYLD, CYP2E1, DAPK1, DUSP3, EGFR, EML4, ENO1, ENO2, ERBB2, ERCC1, ERGIC3, FASLG, FGF9, FGFR1, FGFR2, FHIT, FOXM1, FOXO3, GCLC, GIPR, GSTM2
2. GSTP1, HES1, IL10, IL6R, ITGB1, ITGB4, KDM1A, KDR, KEAP1, KIF5B, KIT, KRAS, LGALS1, MAP2K1, MAP2K2, MDM2, MET, MMP1, MMP11, MMP9, MS4A1, MT3, MXRA5, MYC, NCOA3, NDRG1, NFE2L2, NKX2-1, NNAT, NOTCH3, NQO1, NRAS, OSMR, OXTR, PGAM1, PHGDH, PHLDA2, PIK3CA, PLBD1, PPIA, PRAME, PRDX1, PRR13, PSAT1, PTEN, PTHLH, PXN, PYCARD, RAF1, RASSF1
3. RB1, RBM7, RECK, RET, RHEB, ROS1, RRAD, RRM1, SDC4, SELENOS, SHMT2, SLC34A2, SLC67A1, SMARCA4, SOD2, SOX2, STAT3, STK11, SYP, TERT, TGFA, TP53, UCHL1, VEGFA, XPC